astragaloside A
Rattus norvegicus, Comparative Toxicogenomics Database, MeSH C052064

Interactions in context:
- [paeonol co-treated with icariin co-treated with nobiletin co-treated with Ginsenosides co-treated with astragaloside A] results in decreased expression of AKT1 mRNA (PMID 32344236)
- [paeonol co-treated with icariin co-treated with nobiletin co-treated with Ginsenosides co-treated with astragaloside A] results in decreased expression of and results in decreased phosphorylation of AKT1 protein (PMID 32344236)
- astragaloside A inhibits the reaction [Isoproterenol results in decreased expression of and results in decreased activity of ATP2A2 protein] (PMID 17509559)
- astragaloside A inhibits the reaction [Isoproterenol results in decreased expression of ATP2A2 mRNA] (PMID 17509559)
- astragaloside A inhibits the reaction [Cisplatin results in increased expression of CASP3 protein] (PMID 30842369)
- [paeonol co-treated with icariin co-treated with nobiletin co-treated with Ginsenosides co-treated with astragaloside A] results in decreased expression of and results in decreased phosphorylation of EGFR protein (PMID 32344236)
- [paeonol co-treated with icariin co-treated with nobiletin co-treated with Ginsenosides co-treated with astragaloside A] results in decreased expression of EGFR mRNA (PMID 32344236)
- astragaloside A inhibits the reaction [bisphenol A results in decreased activity of GLUL protein] (PMID 34434659)
- astragaloside A inhibits the reaction [Cisplatin results in increased expression of GPT protein] (PMID 30842369)
- astragaloside A inhibits the reaction [bisphenol A affects the expression of GRIN2A mRNA] (PMID 34434659)
- astragaloside A inhibits the reaction [bisphenol A affects the expression of GRIN2B mRNA] (PMID 34434659)
- astragaloside A inhibits the reaction [Cisplatin results in increased expression of IL1B protein] (PMID 30842369)
- astragaloside A inhibits the reaction [Taurocholic Acid results in increased expression of IL1B mRNA] (PMID 25604657)
- astragaloside A inhibits the reaction [Taurocholic Acid results in increased expression of IL1B protein] (PMID 25604657)
- [paeonol co-treated with icariin co-treated with nobiletin co-treated with Ginsenosides co-treated with astragaloside A] results in decreased secretion of IL1B protein (PMID 32344236)
- astragaloside A inhibits the reaction [Taurocholic Acid results in increased expression of IL6 mRNA] (PMID 25604657)
- astragaloside A inhibits the reaction [Taurocholic Acid results in increased expression of IL6 protein] (PMID 25604657)
- [paeonol co-treated with icariin co-treated with nobiletin co-treated with Ginsenosides co-treated with astragaloside A] results in decreased secretion of IL6 protein (PMID 32344236)
- astragaloside A inhibits the reaction [bisphenol A results in increased expression of MAOA protein] (PMID 33666843)
- [paeonol co-treated with icariin co-treated with nobiletin co-treated with Ginsenosides co-treated with astragaloside A] affects the secretion of MMP9 protein (PMID 32344236)
- astragaloside A inhibits the reaction [Taurocholic Acid results in increased activity of MPO protein] (PMID 25604657)
- [paeonol co-treated with icariin co-treated with nobiletin co-treated with Ginsenosides co-treated with astragaloside A] results in decreased expression of and results in decreased phosphorylation of MTOR protein (PMID 32344236)
- [paeonol co-treated with icariin co-treated with nobiletin co-treated with Ginsenosides co-treated with astragaloside A] results in decreased expression of MTOR mRNA (PMID 32344236)
- [paeonol co-treated with icariin co-treated with nobiletin co-treated with Ginsenosides co-treated with astragaloside A] results in decreased expression of MUC5AC mRNA (PMID 32344236)
- [paeonol co-treated with icariin co-treated with nobiletin co-treated with Ginsenosides co-treated with astragaloside A] results in decreased secretion of MUC5AC protein (PMID 32344236)
- [paeonol co-treated with icariin co-treated with nobiletin co-treated with Ginsenosides co-treated with astragaloside A] results in decreased expression of MUC5B mRNA (PMID 32344236)
- astragaloside A inhibits the reaction [Taurocholic Acid results in decreased expression of NFKBIA mRNA] (PMID 25604657)
- astragaloside A inhibits the reaction [Taurocholic Acid results in decreased expression of NFKBIA protein] (PMID 25604657)
- astragaloside A inhibits the reaction [Taurocholic Acid results in decreased expression of NFKBIB mRNA] (PMID 25604657)
- astragaloside A inhibits the reaction [Taurocholic Acid results in decreased expression of NFKBIB protein] (PMID 25604657)
- astragaloside A inhibits the reaction [Cisplatin results in increased expression of NLRP3 protein] (PMID 30842369)
- astragaloside A inhibits the reaction [Isoproterenol results in decreased phosphorylation of PLN protein] (PMID 17509559)
- astragaloside A inhibits the reaction [Taurocholic Acid affects the localization of RELA protein] (PMID 25604657)
- astragaloside A inhibits the reaction [Taurocholic Acid results in decreased expression of SOD1 mRNA] (PMID 25604657)
- astragaloside A inhibits the reaction [Taurocholic Acid results in decreased expression of SOD1 protein] (PMID 25604657)
- astragaloside A promotes the reaction [Taurocholic Acid results in decreased expression of SOD2 protein] (PMID 25604657)
- astragaloside A promotes the reaction [Taurocholic Acid results in increased expression of SOD2 mRNA] (PMID 25604657)
- astragaloside A inhibits the reaction [Cisplatin results in increased expression of SQSTM1 protein] (PMID 30842369)
- [paeonol co-treated with icariin co-treated with nobiletin co-treated with Ginsenosides co-treated with astragaloside A] affects the secretion of TIMP1 protein (PMID 32344236)
- astragaloside A inhibits the reaction [Taurocholic Acid results in increased expression of TNF mRNA] (PMID 25604657)
- astragaloside A inhibits the reaction [Taurocholic Acid results in increased expression of TNF protein] (PMID 25604657)
- [paeonol co-treated with icariin co-treated with nobiletin co-treated with Ginsenosides co-treated with astragaloside A] results in decreased secretion of TNF protein (PMID 32344236)
- astragaloside A affects the reaction [bisphenol A affects the expression of TPH2 mRNA] (PMID 33666843)

Effects on cell and tissue processes:
- astragaloside A inhibits the reaction [Taurocholic Acid results in increased amylase activity], in Serum (PMID 25604657)
- astragaloside A inhibits the reaction [bisphenol A results in increased apoptotic chromosome condensation], in Prefrontal Cortex (PMID 34434659)
- astragaloside A inhibits the reaction [bisphenol A results in increased apoptotic chromosome condensation], in Corpus Striatum (PMID 34434659)
- astragaloside A inhibits the reaction [bisphenol A results in increased apoptotic process], in Prefrontal Cortex (PMID 34434659)
- astragaloside A inhibits the reaction [Taurocholic Acid results in decreased ATP biosynthetic process], in Pancreas, Acinar Cells, Cells, Cultured (PMID 25604657)
- astragaloside A inhibits the reaction [bisphenol A affects blood vessel diameter maintenance], in Prefrontal Cortex, Blood Vessels (PMID 34434659)
- astragaloside A inhibits the reaction [bisphenol A affects blood vessel diameter maintenance], in Dentate Gyrus, Blood Vessels (PMID 34434659)
- astragaloside A inhibits the reaction [bisphenol A affects blood vessel diameter maintenance], in Corpus Striatum, Blood Vessels (PMID 34434659)
- astragaloside A inhibits the reaction [Taurocholic Acid results in increased cell migration], in Pancreas (PMID 25604657)
- astragaloside A inhibits the reaction [Taurocholic Acid results in decreased cell population proliferation], in Pancreas, Acinar Cells, Cells, Cultured (PMID 25604657)
- astragaloside A inhibits the reaction [bisphenol A results in increased cellular response to DNA damage stimulus], in Prefrontal Cortex (PMID 34434659)
- astragaloside A inhibits the reaction [bisphenol A results in increased cellular response to DNA damage stimulus], in Hippocampus (PMID 34434659)
- astragaloside A inhibits the reaction [bisphenol A results in increased cellular response to DNA damage stimulus], in Corpus Striatum (PMID 34434659)
- astragaloside A affects the reaction [[bisphenol A affects dopamine metabolic process] which results in decreased abundance of Dopamine], in Hippocampus (PMID 33666843)
- astragaloside A inhibits the reaction [[bisphenol A affects dopamine metabolic process] which results in increased abundance of Dopamine], in Corpus Striatum (PMID 33666843)
- astragaloside A inhibits the reaction [bisphenol A results in decreased glutaminase activity], in Hippocampus (PMID 34434659)
- astragaloside A inhibits the reaction [bisphenol A results in decreased glutaminase activity], in Corpus Striatum (PMID 34434659)
- astragaloside A inhibits the reaction [[bisphenol A affects glutamine metabolic process] which results in decreased abundance of Glutamine], in Corpus Striatum (PMID 34434659)
- astragaloside A inhibits the reaction [bisphenol A results in decreased grooming behavior] (PMID 33666843)
- astragaloside A inhibits the reaction [Taurocholic Acid results in increased lipase activity], in Serum (PMID 25604657)
- astragaloside A inhibits the reaction [bisphenol A results in increased locomotion involved in locomotory behavior] (PMID 33666843)
- astragaloside A inhibits the reaction [bisphenol A results in increased locomotory exploration behavior] (PMID 33666843)
- astragaloside A inhibits the reaction [bisphenol A affects memory] (PMID 33666843)
- [paeonol co-treated with icariin co-treated with nobiletin co-treated with Ginsenosides co-treated with astragaloside A] results in decreased mucus secretion, in Bronchi, Goblet Cells (PMID 32344236)
- astragaloside A inhibits the reaction [[bisphenol A affects nitric oxide metabolic process] which results in increased abundance of Nitric Oxide], in Prefrontal Cortex (PMID 34434659)
- astragaloside A inhibits the reaction [[bisphenol A affects nitric oxide metabolic process] which results in increased abundance of Nitric Oxide], in Hippocampus (PMID 34434659)
- astragaloside A inhibits the reaction [[bisphenol A affects nitric oxide metabolic process] which results in increased abundance of Nitric Oxide], in Corpus Striatum (PMID 34434659)
- [astragaloside A co-treated with notoginsenoside R1 co-treated with ginsenoside Rb1 co-treated with ginsenoside Rg1] inhibits the reaction [cobaltous chloride results in increased positive regulation of apoptotic process], in PC12 Cells (PMID 23073196)
- astragaloside A inhibits the reaction [cobaltous chloride results in increased positive regulation of apoptotic process], in PC12 Cells (PMID 23073196)
- [astragaloside A co-treated with notoginsenoside R1 co-treated with ginsenoside Rb1 co-treated with ginsenoside Rg1] inhibits the reaction [cobaltous chloride results in decreased positive regulation of mitochondrial membrane potential], in PC12 Cells (PMID 23073196)
- astragaloside A inhibits the reaction [cobaltous chloride results in decreased positive regulation of mitochondrial membrane potential], in PC12 Cells (PMID 23073196)
- [astragaloside A co-treated with notoginsenoside R1 co-treated with ginsenoside Rb1 co-treated with ginsenoside Rg1] inhibits the reaction [cobaltous chloride results in increased positive regulation of reactive oxygen species biosynthetic process], in PC12 Cells (PMID 23073196)
- astragaloside A inhibits the reaction [cobaltous chloride results in increased positive regulation of reactive oxygen species biosynthetic process], in PC12 Cells (PMID 23073196)
- astragaloside A affects the reaction [[bisphenol A affects serotonin metabolic process] which results in decreased abundance of Serotonin], in Hippocampus (PMID 33666843)
- astragaloside A affects the reaction [[bisphenol A affects serotonin metabolic process] which results in increased abundance of Serotonin], in Prefrontal Cortex (PMID 33666843)
- astragaloside A inhibits the reaction [[bisphenol A affects serotonin metabolic process] which results in increased abundance of Serotonin], in Corpus Striatum (PMID 33666843)
- astragaloside A inhibits the reaction [bisphenol A results in decreased social behavior] (PMID 33666843)
- astragaloside A inhibits the reaction [bisphenol A results in increased vacuole organization], in Prefrontal Cortex, Cytoplasm (PMID 34434659)
- astragaloside A inhibits the reaction [bisphenol A results in increased vacuole organization], in Dentate Gyrus, Cytoplasm (PMID 34434659)
- astragaloside A inhibits the reaction [bisphenol A results in increased vacuole organization], in Corpus Striatum, Cytoplasm (PMID 34434659)
